Organism: Mus musculus
Source: miRTarBase
Content: experimentally tested microRNA to target interactions; genes are those of the organism named

Repressed targets with strong evidence (4):
- Mmp11 (matrix metallopeptidase 11): Immunohistochemistry, Luciferase reporter assay, qRT-PCR, Western blot (site gacacggaacctcaaaggccccacatacctca); PMID 23211491
- Wnt1 (WNT family member 1): Luciferase reporter assay, qRT-PCR, Western blot; PMID 26721233
- Il6 (interleukin 6): Luciferase reporter assay, Western blot (site UGGAAUGUAUAAGUUUACCUCAA); PMID 25277211
- Acvr1b (activin A receptor, type 1B): Immunohistochemistry, Luciferase reporter assay, qRT-PCR, Western blot (site caccgtgcaagcgtcgtggaggcctacctct); PMID 23211491

Weak evidence from HITS-CLIP, PMID 21258322 (9):
Apc2, Armc2, Atp2b2, Cts8, Gnl3l, Ifnar1, Nup214, Tnfrsf26, Zfp444

Weak evidence from HITS-CLIP, PMID 23142080 (1):
Meis2

Weak evidence from HITS-CLIP, PMID 23597149 (3):
- Mup11 (major urinary protein 11)
- Mup17 (major urinary protein 17)
- Nf2 (neurofibromin 2)

Weak evidence from HITS-CLIP, PMID 25083871 (3):
- Fbxl14 (F-box and leucine-rich repeat protein 14)
- Lins1 (lines homolog 1)
- Msi2 (musashi RNA-binding protein 2)

microRNA: mmu-miR-98-5p
